TLR-mediated signaling
From Immunity to Neurogenesis: Toll-like Receptors as Versatile Regulators in the Nervous System. Daniela Melissa Abarca-Merlin, et al. Int J Mol Sci. 2024 Jun;25(11). PMC11171594, F1

TLR-mediated signaling. Activation of TLRs can induce different signaling pathways. The most common signaling pathway induced by TLRs is the MyD88-dependent pathway (a). Although TLR10 has been shown to interact with MyD88, the complete signaling pathway has not been demonstrated experimentally. The MyD88-independent pathway is induced only by the activation of TLR4 and TLR3 (b). The signaling cascade culminates with the activation of transcription factors that, in turn, induce the expression of genes involved in various processes, including the immune response. Created with BioRender.com

Text mining of the figure suggests these Homo sapiens genes: HMGB1, TLR2, TLR1, TLR6, TLR4, TLR5, TLR10, MYD88, IRAK4, IRAK1, TRAF6, TLR8, TLR9, TLR7, IRF5, IRF7, TIRAP, TLR3, IRF3
